# ING1-p300-PCNA complex

Organism: Homo sapiens
Source: CORUM
Purification: anti bait coimmunoprecipitation
Reference: PMID 12015309

p33ING1b affects the degree of physical association between proliferating cell nuclear antigen (PCNA) and p300.

Subunits (3):
- EP300 (EP300 lysine acetyltransferase): Histone acetyltransferase p300
- ING1 (inhibitor of growth family member 1): Inhibitor of growth protein 1
- PCNA (proliferating cell nuclear antigen): Proliferating cell nuclear antigen

Functions: mitotic cell cycle; chromosome; DNA topological change; DNA repair; protein acetylation; chromosome organization; regulation of cell cycle
